One subsystem of Escherichia coli str. B substr. BL21(DE3) (BioModels MODEL2408040002), a genome-scale metabolic model of Escherichia coli: 5 reactions and 6 genes.
The model assigns no subsystems; reactions are grouped by the KEGG pathway of their KEGG reaction, so a group may be only a fragment of its pathway.

- H2O + Nicotinamide adenine dinucleotide + Succinic semialdehyde => 2 H+ + Nicotinamide adenine dinucleotide - reduced + Succinate in the cytosol. Succinate-semialdehyde dehydrogenase (NAD) (EC 1.2.1.16, 1.2.1.24), encoded by sad [ECD_01482].
- H2O + Nicotinamide adenine dinucleotide phosphate + Succinic semialdehyde => 2 H+ + Nicotinamide adenine dinucleotide phosphate - reduced + Succinate in the cytosol. Succinate-semialdehyde dehydrogenase (NADP) (EC 1.2.1.16, 1.2.1.79), encoded by sad [ECD_01482] or gabD [ECD_02517].
- Dopamine + H2O + O2 => 3,4-Dihydroxyphenylacetaldehyde + Hydrogen peroxide + Ammonium in the periplasm. 4-(2-Aminoethyl)-1,2-benzenediol:oxygen oxidoreductase(deaminating)(flavin-containing) (EC 1.4.3.21, 1.4.3.4, 1.4.9.2, 1.4.99.4), encoded by tynA [ECD_01358].
- H2O + O2 + Tyramine => 4-Hydroxyphenylacetaldehyde + Hydrogen peroxide + Ammonium in the periplasm. Tyramine:oxygen oxidoreductase(deaminating)(flavin-containing) (periplasm) (EC 1.4.3.21, 1.4.3.4, 1.4.9.2, 1.4.99.4), encoded by tynA [ECD_01358].
- 2-Oxoglutarate + L-Tyrosine <=> 3-(4-Hydroxyphenyl)pyruvate + L-Glutamate in the cytosol. Tyrosine transaminase (EC 2.6.1.1, 2.6.1.5, 2.6.1.57, 2.6.1.9), encoded by aspC [ECD_00932] or tyrB [ECD_03926] or ilvE [ECD_03648].

Subsystem: Tyrosine metabolism